SynGO synapse annotation of Ap2a2
GO-CAM causal activity model. Organism: Rattus norvegicus.
Rationale: This annotation is based on inference over multiple papers, as localization of AP2A2 to synapses and implication of the AP2 complex in synaptic endocytosis, for papers that we reviewed, use antibodies that are a-specific for AP2A1 and AP2A2. However, additional mass-spectrometric evidence points to AP2A2 in subcellular enrichments of synaptic fractions for presynapse, postsynapse and synaptic vesicles (where enrichment is observed as compared to P2 fraction). In figure 2, the authors prepare synaptosomes (nerve terminals) that they treat with GTPgammaS to trap endocytic vesicles. They then use immunogold with an antibody against AP-2 alpha adaptin to demonstrate the protein at endocytic sites. The antibody used, anti-alpha Adaptin antibody [AP6] (also available as Abcam #2730 / ab2730), targets both AP2A1 and AP2A2.. Experimental description: From the methods, "Synaptosomal fractions (P2) were prepared from rat brain homogenates as described (Huttner et al., 1983)".

Annotated activities:
1. activity of Ap2a2 [author statement without traceable support, electron microscopy, immunodetection assay: PMID 8682861]
   occurs in: synapse [PMID 8682861]

Gene products: Ap2a2